# AcnR regulon

Organism: Corynebacterium aurimucosum ATCC 700975
Source: RegPrecise 3
Regulator type: Transcription factor
Regulation mode: repressor
Size: 2 genes in 1 operons
Method: comparative genomics reconstruction; positions are relative to the first gene's start codon

Regulated operons:
Operon acnA-acnR
  Site: CAGAACGCCCGTACTG at -189 (score 5.9)
  acnA (cauri_1236): Aconitate hydratase (EC 4.2.1.3)
  acnR (cauri_1235): Aconitase gene transcriptional regulator AcnR, TetR family

Biological process: Tricarboxylic acid cycle
Effector: Citrate
Regulator family: TetR
Regulator locus tag: cauri_1235
Regulog: AcnR - Corynebacteriaceae
